alpha-D-Galactosyl-1,3-D-galactosylbeta-1,4-N-acetyglucosaminyl- glycopeptide (cpd02965) in ModelSEED biochemistry

formula C48H85N8O27, charge 1, mass 1205.0

Formed in:
- UDP-galactose + beta-D-Galactosyl-beta-1,4-N-acetyl-D-glucosaminylglycopeptide <=> UDP + H+ + alpha-D-Galactosyl-1,3-D-galactosylbeta-1,4-N-acetyglucosaminyl- glycopeptide (rxn03158, EC 2.4.1.87)
Consumed in:
- alpha-D-Galactosyl-1,3-D-galactosylbeta-1,4-N-acetyglucosaminyl- glycopeptide <=> Gal-alpha1->3(Fuc-alpha1->2)Gal-beta1->3GlcNAc-beta1->3LacCer (rxn06747)